RHEA:65760: steroid 17alpha-monooxygenase

Enzyme classification: EC 1.14.14.19, steroid 17alpha-monooxygenase
Equation: a C21-steroid + reduced [NADPH--hemoprotein reductase] + O2 = a 17alpha-hydroxy-C21-steroid + oxidized [NADPH--hemoprotein reductase] + H2O + H(+)
Left side:
- a C21-steroid [C21-steroid]: CHEBI:61313; formula C21H36, charge 0; SMILES CCC1CCC2C3CCC4CCCCC4(C)C3CCC12C
- reduced [NADPH--hemoprotein reductase]: GENERIC:11964; reactive part FMNH2 (CHEBI:57618)
- O2 [dioxygen]: CHEBI:15379; formula O2, charge 0; SMILES O=O
Right side:
- a 17alpha-hydroxy-C21-steroid [17α-hydroxy-C21-steroid]: CHEBI:138141; formula C21H36O, charge 0; SMILES CC[C@@]1(O)CCC2C3CCC4CCCCC4(C)C3CCC21C
- oxidized [NADPH--hemoprotein reductase]: GENERIC:11965; reactive part FMN (CHEBI:58210)
- H2O [water]: CHEBI:15377; formula H2O, charge 0; SMILES O
- H(+) [hydron]: CHEBI:15378; formula H, charge 1; SMILES [H+]
Reaction SMILES (left to right): CCC1CCC2C3CCC4CCCCC4(C)C3CCC12C.CC1=C(C)C=C2C(=C1)NC1=C(NC(=O)NC1=O)N2C[C@H](O)[C@H](O)[C@H](O)COP(=O)([O-])[O-].O=O>>CC[C@@]1(O)CCC2C3CCC4CCCCC4(C)C3CCC21C.CC1=C(C)C=C2C(=C1)/N=C1/C(=O)[N-]C(=O)N=C1N2C[C@H](O)[C@H](O)[C@H](O)COP(=O)([O-])[O-].[H]O[H].[H+]
Status: approved, chemically balanced.
Gene Ontology function: GO:0004508 steroid 17-alpha-monooxygenase activity
Cross-references: MetaCyc STEROID-17-ALPHA-MONOOXYGENASE-RXN; KEGG R02131
General form of 7 reaction(s):
- 17alpha-hydroxyprogesterone + reduced [NADPH--hemoprotein reductase] + O2 = androst-4-ene-3,17-dione + acetate + oxidized [NADPH--hemoprotein reductase] + H2O + 2 H(+) (RHEA:14753)
- progesterone + reduced [NADPH--hemoprotein reductase] + O2 = 17alpha-hydroxyprogesterone + oxidized [NADPH--hemoprotein reductase] + H2O + H(+) (RHEA:46308)
- pregnenolone + reduced [NADPH--hemoprotein reductase] + O2 = 17alpha-hydroxypregnenolone + oxidized [NADPH--hemoprotein reductase] + H2O + H(+) (RHEA:50236)
- 17alpha-hydroxypregnenolone + reduced [NADPH--hemoprotein reductase] + O2 = 3beta-hydroxyandrost-5-en-17-one + acetate + oxidized [NADPH--hemoprotein reductase] + H2O + 2 H(+) (RHEA:50244)
- 11-oxoprogesterone + reduced [NADPH--hemoprotein reductase] + O2 = 21-deoxycortisone + oxidized [NADPH--hemoprotein reductase] + H2O + H(+) (RHEA:84243)
- 3alpha-hydroxy-5alpha-pregnan-11,20-dione + reduced [NADPH--hemoprotein reductase] + O2 = 3alpha,17alpha-dihydroxy-5alpha-pregnane-11,20-dione + oxidized [NADPH--hemoprotein reductase] + H2O + H(+) (RHEA:84247)
- 5alpha-pregnan-3,11,20-trione + reduced [NADPH--hemoprotein reductase] + O2 = 17alpha-hydroxy-5alpha-pregnane-3,11,20-trione + oxidized [NADPH--hemoprotein reductase] + H2O + H(+) (RHEA:84251)

Enzymes curated in Swiss-Prot (24 proteins, 24 organisms):
- Homo sapiens (Human): CYP17A1, Steroid 17-alpha-hydroxylase/17,20 lyase (P05093; physiological direction left-to-right; experimental; PMID:22266943, PMID:25301938, PMID:27339894)
- Bison bison (American bison) (Bos bison): CYP17A1, Steroid 17-alpha-hydroxylase/17,20 lyase (Q9GMC7; physiological direction left-to-right; by similarity)
- Bos taurus (Bovine): CYP17A1, Steroid 17-alpha-hydroxylase/17,20 lyase (P05185; physiological direction left-to-right; by similarity)
- Capra hircus (Goat): CYP17A1, Steroid 17-alpha-hydroxylase/17,20 lyase (Q9N0U7; physiological direction left-to-right; by similarity)
- Cavia porcellus (Guinea pig): CYP17A1, Steroid 17-alpha-hydroxylase/17,20 lyase (Q64410; physiological direction left-to-right; by similarity)
- Equus caballus (Horse): CYP17A1, Steroid 17-alpha-hydroxylase/17,20 lyase (Q95328; physiological direction left-to-right; by similarity)
- Felis catus (Cat) (Felis silvestris catus): CYP17A1, Steroid 17-alpha-hydroxylase/17,20 lyase (Q9GMC8; physiological direction left-to-right; by similarity)
- Gallus gallus (Chicken): CYP17A1, Steroid 17-alpha-hydroxylase/17,20 lyase (P12394; by similarity)
- Ictalurus punctatus (Channel catfish) (Silurus punctatus): cyp17a1, Steroid 17-alpha-hydroxylase/17,20 lyase (O73853; by similarity)
- Macaca fascicularis (Crab-eating macaque) (Cynomolgus monkey): CYP17A1, Steroid 17-alpha-hydroxylase/17,20 lyase (Q2XVA1; physiological direction left-to-right; by similarity)
- Macaca mulatta (Rhesus macaque): CYP17A1, Steroid 17-alpha-hydroxylase/17,20 lyase (Q8HYM9; physiological direction left-to-right; by similarity)
- Mesocricetus auratus (Golden hamster): CYP17A1, Steroid 17-alpha-hydroxylase/17,20 lyase (P70687; physiological direction left-to-right; by similarity)
- Mus musculus (Mouse): Cyp17a1, Steroid 17-alpha-hydroxylase/17,20 lyase (P27786; physiological direction left-to-right; by similarity)
- Oncorhynchus mykiss (Rainbow trout) (Salmo gairdneri): cyp17a1, Steroid 17-alpha-hydroxylase/17,20 lyase (P30437; by similarity)
- Oryzias latipes (Japanese rice fish) (Japanese killifish): cyp17a1, Steroid 17-alpha-hydroxylase/17,20 lyase (P70085; by similarity)
- Ovis aries (Sheep): CYP17A1, Steroid 17-alpha-hydroxylase/17,20 lyase (Q29497; physiological direction left-to-right; by similarity)
- Pan troglodytes (Chimpanzee): CYP17A1, Steroid 17-alpha-hydroxylase/17,20 lyase (Q8HYN1; physiological direction left-to-right; by similarity)
- Papio cynocephalus (Yellow baboon): CYP17A1, Steroid 17-alpha-hydroxylase/17,20 lyase (Q8HYN0; physiological direction left-to-right; by similarity)
- Papio hamadryas ursinus (Chacma baboon): CYP17A1, Steroid 17-alpha-hydroxylase/17,20 lyase (Q9GLD2; physiological direction left-to-right; by similarity)
- Peromyscus leucopus (White-footed mouse): Cyp17a1, Steroid 17-alpha-hydroxylase/17,20 lyase (Q91Z85; physiological direction left-to-right; by similarity)
- Rana dybowskii (Dybovsky's frog) (Korean brown frog): CYP17A1, Steroid 17-alpha-hydroxylase/17,20 lyase (O57525; by similarity)
- Rattus norvegicus (Rat): Cyp17a1, Steroid 17-alpha-hydroxylase/17,20 lyase (P11715; physiological direction left-to-right; by similarity)
- Squalus acanthias (Spiny dogfish): CYP17A1, Steroid 17-alpha-hydroxylase/17,20 lyase (Q92113; by similarity)
- Sus scrofa (Pig): CYP17A1, Steroid 17-alpha-hydroxylase/17,20 lyase (P19100; physiological direction left-to-right; by similarity)

Literature: PMID:18707589, PMID:12693981, PMID:13549484, PMID:17386955, PMID:6966286
